Candidate Homo sapiens genes, from OCR of the figure and alias matching: TNFSF11, TNFRSF11A, TRAF1, TRAF2, TRAF3, TRAF5, TRAF6, TRAF4, TRAF7, MAK, NFKB1, NFKB2, REL, RELA, RELB, MAPK8, MAPK9, MAPK10, MAPK3, MAPK1, FOS, NFATC1

Caption: The proposed mechanism by which GPF inhibits osteoclastogenesis. Binding of RANKL to its receptor RANK, results in the recruitment of TRAF, following by the activation of MAPK and NF-κB pathways and the subsequent self-amplification of NFATc1. As a result, several osteoclast-specific genes, including c-Fos, Acp5, and NFATc1 are upregulated. These signaling events are regulated by RANKL-activated ROS signaling. Our results indicated that GPF can inhibit osteoclast formation and bone resorption via suppressing MAPK (ERK and JNK)/c-Fos/NFATc1 signaling pathways and scavenging ROS activities.
Paper: 6′-O-Galloylpaeoniflorin Attenuates Osteoclasto-genesis and Relieves Ovariectomy-Induced Osteoporosis by Inhibiting Reactive Oxygen Species and MAPKs/c-Fos/NFATc1 Signaling Pathway. Wenjie Liu, et al. Front Pharmacol. 2021;12:641277. PMC8058459, FIGURE 6
Pathway figure: Proposed mechanism by which GPF inhibits osteoclastogenesis
